benzene/toluene/chlorobenzene dioxygenase subunit alpha
KEGG ortholog K03268
Symbol: todC1, bedC1, tcbAa
EC: 1.14.12.3, 1.14.12.11, 1.14.12.26

Reactions catalysed:
  Benzene + Oxygen + NADH + H+ <=> cis-1,2-Dihydrobenzene-1,2-diol + NAD+ (R03543)
  Toluene + Oxygen + NADH + H+ <=> Toluene-cis-dihydrodiol + NAD+ (R03559)
  1,4-Dichlorobenzene + Oxygen + NADH + H+ <=> 3,6-Dichloro-cis-1,2-dihydroxycyclohexa-3,5-diene + NAD+ (R05429)
  1,2,4-Trichlorobenzene + NADH + H+ + Oxygen <=> 3,4,6-Trichloro-cis-1,2-dihydroxycyclohexa-3,5-diene + NAD+ (R06831)
  Chlorobenzene + Oxygen + NADH + H+ <=> 3-Chloro-cis-1,2-dihydroxycyclohexa-3,5-diene + NAD+ (R06856)
  Trichloroethene + Oxygen + H2O + NADH + H+ <=> Glyoxylate + 3 Hydrochloric acid + NAD+ (R09151)
  Trichloroethene + Oxygen + 2 H2O + NADH + H+ <=> 2 Formate + 3 Hydrochloric acid + NAD+ (R09152)

Pathways:
  Chlorocyclohexane and chlorobenzene degradation (map00361)
  Benzoate degradation (map00362)
  Toluene degradation (map00623)
  Chloroalkane and chloroalkene degradation (map00625)
  Metabolic pathways (map01100)
  Microbial metabolism in diverse environments (map01120)
  Degradation of aromatic compounds (map01220)

Modules:
  Benzene/toluene degradation, benzene => catechol / toluene => 3-methylcatechol (M00547)

Functional classification:
  Enzymes > 1. Oxidoreductases > 1.14  Acting on paired donors, with incorporation or reduction of molecular oxygen > 1.14.12  With NADH or NADPH as one donor, and incorporation of two atoms of oxygen into the other donor > 1.14.12.3  benzene 1,2-dioxygenase
  Enzymes > 1. Oxidoreductases > 1.14  Acting on paired donors, with incorporation or reduction of molecular oxygen > 1.14.12  With NADH or NADPH as one donor, and incorporation of two atoms of oxygen into the other donor > 1.14.12.11  toluene dioxygenase
  Enzymes > 1. Oxidoreductases > 1.14  Acting on paired donors, with incorporation or reduction of molecular oxygen > 1.14.12  With NADH or NADPH as one donor, and incorporation of two atoms of oxygen into the other donor > 1.14.12.26  chlorobenzene dioxygenase
  Dioxygenases [br01602.html] > Dioxygenases in aromatic ring cleavage

Cross-references:
  GO: 0018619 0018624 0018609

References:
  Fong KP et al. Characterization and expression of the plasmid-borne bedD gene from Pseudomonas putida ML2, which codes for a NAD+-dependent cis-benzene dihydrodiol dehydrogenase. J Bacteriol 178:5592-601 (1996) PMID:8824602
  Zylstra GJ and Gibson DT. Toluene degradation by Pseudomonas putida F1. Nucleotide sequence of the todC1C2BADE genes and their expression in Escherichia coli. J Biol Chem 264:14940-6 (1989) PMID:2670929
  Werlen C et al. The broad substrate chlorobenzene dioxygenase and cis-chlorobenzene dihydrodiol dehydrogenase of Pseudomonas sp. strain P51 are linked evolutionarily to the enzymes for benzene and toluene degradation. J Biol Chem 271:4009-16 (1996) PMID:8626733
